Caption: Schematic Representation of the Common SYM Pathway.Lipochitooligosaccharides (LCOs) of rhizobia (Nod factors), Frankia cluster II, and arbuscular mycorrhizal (AM) fungi (Myc factors), as well as chitin oligomers (COs) of AM fungi, are perceived by different heterodimeric complexes of LysM-RLKs. These complexes interact also with the leucine-rich repeat-type SYMBIOSIS RECEPTOR KINASE (LjSYMRK/MtDMI2), thereby activating the common SYM pathway. In the case of LCO-independent Frankia clusters I and III as well as Aeschynomene legumes, SYMRK is activated by an as-yet unknown mechanism. Nuclear Ca2+ oscillations are a hallmark of symbiotic signaling induced by rhizobia, Frankia, and AM fungi. Ca2+ oscillations are decoded by calcium-/calmodulin-dependent kinase (CCaMK), leading to activation of MtIPD3/LjCYCLOPS. Downstream of this transcription factor a symbiosis-specific transcriptional network is activated, which includes ERN1 and the NIN–cytokinin feed-forward loop, in the case of nodule formation in legumes, and RAM1 in the case of AM symbiosis. To allow such symbiosis-specific transcriptional activation, parallel pathways are predicted, which can include activating (green) or inhibiting (red) activity.
Paper: A Roadmap toward Engineered Nitrogen-Fixing Nodule Symbiosis. Rik Huisman, et al. Plant Commun. 2020 Jan 13;1(1):100019. PMC7748023, F3
Pathway figure: Roadmap toward Engineered Nitrogen-Fixing Nodule Symbiosis
